Organism: Helicobacter hepaticus (strain ATCC 51449 / 3B1)

Sub-pathway: dUMP from dCTP (dUTP route)
Step 1 of 2: dCTP deaminase, gene dcd (HH_0193), UniProt Q7VJQ0, EC 3.5.4.13
  dCTP + H2O + H(+) = dUTP + NH4(+) [RHEA:22680]
  Evidence for the pathway: by sequence model
Step 2 of 2: Deoxyuridine 5'-triphosphate nucleotidohydrolase, gene dut (HH_0153), UniProt Q7VJU0, EC 3.6.1.23
  dUTP + H2O = dUMP + diphosphate + H(+) [RHEA:10248]
  Cofactors: Mg(2+)
  Function: This enzyme is involved in nucleotide metabolism: it produces dUMP, the immediate precursor of thymidine nucleotides and it decreases the intracellular concentration of dUTP so that uracil cannot be incorporated into DNA.
  Evidence for the pathway: by sequence model

Pathway: dUMP biosynthesis (pyrimidine metabolism) in Helicobacter hepaticus (strain ATCC 51449 / 3B1).
